Reaction: Gluconapin <=> Progoitrin
KEGG reaction R13777

Equation:
Gluconapin <=> Progoitrin

Substrate-product pairs:
  Gluconapin / Progoitrin (RC01712)

Pathways:
  Glucosinolate metabolism (map00966)

Orthologs:
  3-butenylglucosinolate 2-hydroxylase (GSL-OH, K29296): Arabidopsis AT2G25450, AT2G30830

Comment:
  unclear reaction
  3-butenylglucosinolate 2-hydroxylase
